tetramycolyl-hexaarabinoside--tdm1--tdm3--tre---Mtb (cpd16993) in ModelSEED biochemistry

formula C365H698O41, charge 0, mass 5734.0

BiGG tmha2

Formed in:
- TRHL + trehalose-dimycolate--alpha-mycolate--methoxymycolate-tdm1 + trehalose-dimycolate--alpha-mycolate--ketomycolate-tdm3 <=> 2 H2O + tetramycolyl-hexaarabinoside--tdm1--tdm3--tre---Mtb (rxn13538)
Consumed in:
- tetramycolyl-hexaarabinoside--tdm1--tdm3--tre---Mtb <=> tetra-mycolyl-hexa-arabinose-compounds--all (rxn13544)